# IFNE
Organism: Homo sapiens
Identifier: Q86WN2
Protein name: Interferon epsilon

Regulation collected from pathway and interaction resources:
- CDX2 (Homeobox protein CDX-2) induces transcription of IFNE [ExTRI, NTNU.Curated; PMID 24348910]
- ETS2 (Protein C-ets-2) induces transcription of IFNE [ExTRI, NTNU.Curated; PMID 24348910]
- FOSB+JUN complex induces transcription of IFNE [ExTRI, NTNU.Curated; PMID 24348910]
- FOSB+JUNB complex induces transcription of IFNE [ExTRI, NTNU.Curated; PMID 24348910]
- FOSB+JUND complex induces transcription of IFNE [ExTRI, NTNU.Curated; PMID 24348910]
- FOSL1+JUN complex induces transcription of IFNE [ExTRI, NTNU.Curated; PMID 24348910]
- FOSL1+JUNB complex induces transcription of IFNE [ExTRI, NTNU.Curated; PMID 24348910]
- FOSL1+JUND complex induces transcription of IFNE [ExTRI, NTNU.Curated; PMID 24348910]
- FOSL2+JUN complex induces transcription of IFNE [ExTRI, NTNU.Curated; PMID 24348910]
- FOSL2+JUNB complex induces transcription of IFNE [ExTRI, NTNU.Curated; PMID 24348910]
- FOSL2+JUND complex induces transcription of IFNE [ExTRI, NTNU.Curated; PMID 24348910]
- FOS+JUN complex induces transcription of IFNE [ExTRI, NTNU.Curated; PMID 24348910]
- FOS+JUNB complex induces transcription of IFNE [ExTRI, NTNU.Curated; PMID 24348910]
- FOS+JUND complex induces transcription of IFNE [ExTRI, NTNU.Curated; PMID 24348910]
- JUN complex induces transcription of IFNE [ExTRI, NTNU.Curated; PMID 24348910]
- JUN (Transcription factor Jun) induces transcription of IFNE [ExTRI, NTNU.Curated; PMID 24348910]
- JUNB complex induces transcription of IFNE [ExTRI, NTNU.Curated; PMID 24348910]
- JUNB+JUND complex induces transcription of IFNE [ExTRI, NTNU.Curated; PMID 24348910]
- JUND complex induces transcription of IFNE [ExTRI, NTNU.Curated; PMID 24348910]
- JUN+JUNB complex induces transcription of IFNE [ExTRI, NTNU.Curated; PMID 24348910]
- JUN+JUND complex induces transcription of IFNE [ExTRI, NTNU.Curated; PMID 24348910]
- Binding partners, no direction known: IRF3 [KEGG]; IRF7 [KEGG]; NFKB1 [KEGG]

Intercellular roles and location: ecm, extracellular, ligand, secreted